Organism: Streptococcus pyogenes M1 GAS
Source: RegPrecise 3
Regulator type: Transcription factor
Regulation mode: repressor
Size: 4 genes in 2 operons
Method: comparative genomics reconstruction; positions are relative to the first gene's start codon

Regulated operons:
- yhfS-yhfT. Site: AAAGTCACC-(16)-GGTTACAGT at -269 (score 6.5). Genes: yhfS (SPy0524): Putative acetyl-CoA acetyltransferase (EC 2.3.1.9); yhfT (SPy0526): Long-chain-fatty-acid--CoA ligase (EC 6.2.1.3).
- yemC-bioY2. Site: ACAGTTACC-(16)-GTTGACAAA at -73 (score 8.4). Genes: yemC (SPy0205): Zinc finger protein; bioY2 (SPy0207): Substrate-specific component BioY of biotin ECF transporter.

Regulon: BirA regulon
Biological process: Biotin biosynthesis
Effector: Biotin
Regulator family: BirA
Regulator locus tag: SPy1362
Regulog: BirA - Streptococcaceae
